Pathway: NAD(+) biosynthesis
Organism: Burkholderia ambifaria (strain ATCC BAA-244 / DSM 16087 / CCUG 44356 / LMG 19182 / AMMD) (Burkholderia cepacia (strain AMMD))

Class: Cofactor biosynthesis

Sub-pathway: nicotinate D-ribonucleotide from nicotinate
Step 1 of 1: Nicotinate phosphoribosyltransferase, gene pncB (Bamb_0976), UniProt Q0BH38, EC 6.3.4.21
  5-phospho-alpha-D-ribose 1-diphosphate + nicotinate + ATP + H2O = nicotinate beta-D-ribonucleotide + ADP + phosphate + diphosphate [RHEA:36163]
  Function: Catalyzes the synthesis of beta-nicotinate D-ribonucleotide from nicotinate and 5-phospho-D-ribose 1-phosphate at the expense of ATP.
  Evidence for the pathway: by sequence model

Sub-pathway: quinolinate from iminoaspartate
Step 1 of 1: Quinolinate synthase, gene nadA (Bamb_2553), UniProt Q0BCL4, EC 2.5.1.72
  iminosuccinate + dihydroxyacetone phosphate => quinolinate + phosphate + 2 H2O + H(+) [RHEA:25888]
  Cofactors: [4Fe-4S] cluster
  Location: Cytoplasm
  Evidence for the pathway: by sequence model
